Caption: Schematic illustration on the synthetic procedures of such a photocleaved O2‐released nanoplatform (i.e., Ce6/PDE5‐i@FHMON‐O2) and the switching from ROS to RNS. a) Detailed synthesis process of Ce6/PDE5‐i@FHMON‐O2 and its intermediate products such as FHMON, Ce6@FHMON, and Ce6/PDE5‐i@FHMON. b) The schematics for illustrating the underlying principle of RNS production arising from ROS fusion with NO and elucidating the activated ROS/RNS pathway against tumors.
Paper: Switching Reactive Oxygen Species into Reactive Nitrogen Species by Photocleaved O2‐Released Nanoplatforms Favors Hypoxic Tumor Repression. Tao Luo, et al. Adv Sci (Weinh). 2021 Oct;8(19):2101065. PMC8498884, F1
Pathway figure: Switching Reactive Oxygen Species into Reactive Nitrogen Species by Photocleaved O2‐Released Nanoplatforms Favors Hypoxic Tumor Repression
